Automatic matches of the figure's words to Homo sapiens gene names (unchecked): PTH, GIP, PYY, IGF1, GIPR, RUNX2, GLP2R

Caption: Mechanisms of incretin hormones’ effect on bone. The body’s response to food affects bone metabolism. First, the elevation of blood glucose levels subsequent to a meal stimulates the secretion of insulin, which in turn exerts its influence upon osteoclasts and triggers a reduction in bone resorption. More importantly, eating stimulates the secretion of incretin hormones from the intestine. Under the stimulation of nutrients, GLP-1, GLP-2, GIP, and PYY are secreted from the intestines and reach the bone through the blood circulation. Among them, GLP-1, GLP-2, and GIP bind to homologous receptors in osteoclasts, causing a decrease in the number of osteoclasts and a decrease in the osteoclast markers, CTX-Ⅰ, and the ratio of OPG/RANKL, and a decrease in PTH-induced bone resorption. On the other hand, GLP-1, GLP-2, GIP, and PYY act on homologous receptors in osteoblasts, activating intracellular MAPK, PKA, and PI3K pathways, promoting osteoblast proliferation and differentiation and mineralization, with elevated osteogenic markers P1NP and OCN (except for PYY) leading to osteogenic effects. Notably, the SCFAs produced by the GM also promote the secretion of GLP-1 and GLP-2, leading to increased bone formation. Overall, the osteogenic effect of gut hormones is greater than the osteoclastic effect, leading to increased bone formation
Paper: Effect of gut hormones on bone metabolism and their possible mechanisms in the treatment of osteoporosis. Hongyu Liu, et al. Front Pharmacol. 2024;15(NA). PMC11079205, F4
Pathway figure: Incretin hormones’ effect on bone
